MNXR188826: Serine O-acetyltransferase

Reaction: acetyl-CoA (MNXM1104266) + L-serine (MNXM737787) = O-acetyl-L-serine (MNXM418) + CoA (MNXM727276)
Mass and charge balanced.
Compounds:
- acetyl-CoA (MNXM1104266; chebi:57288), C23H34N7O17P3S, charge -4, SMILES CC(=O)SCCNC(=O)CCNC(=O)[C@H](O)C(C)(C)COP(=O)([O-])OP(=O)([O-])OC[C@H]1O[C@@H](N2C=NC3=C2N=CN=C3N)[C@H](O)[C@@H]1OP(=O)([O-])[O-]
- L-serine (MNXM737787; chebi:33384), C3H7NO3, charge 0, SMILES [NH3+][C@@H](CO)C(=O)[O-]
- O-acetyl-L-serine (MNXM418; chebi:58340), C5H9NO4, charge 0, SMILES CC(=O)OC[C@H]([NH3+])C(=O)[O-]
- CoA (MNXM727276; chebi:57287), C21H32N7O16P3S, charge -4, SMILES CC(C)(COP(=O)([O-])OP(=O)([O-])OC[C@H]1O[C@@H](N2C=NC3=C2N=CN=C3N)[C@H](O)[C@@H]1OP(=O)([O-])[O-])[C@@H](O)C(=O)NCCC(=O)NCCS
EC numbers: 2.3.1.30 (serine O-acetyltransferase)

The same reaction in each source database:
- BiGG SAT (Serine O-acetyltransferase): O-Acetyl-L-serine + Coenzyme A = Acetyl-CoA + L-Serine
- BiGG SATm (Serine O-acetyltransferase, mitochondria): Coenzyme A + O-Acetyl-L-serine = Acetyl-CoA + L-Serine
- BiGG SERAT (Serine O-acetyltransferase): O-Acetyl-L-serine + Coenzyme A = Acetyl-CoA + L-Serine
- KEGG R00586 (acetyl-CoA:L-serine O-acetyltransferase): L-Serine + Acetyl-CoA <=> O-Acetyl-L-serine + CoA
- MetaCyc SERINE-O-ACETTRAN-RXN: L-serine + acetyl-CoA => O-acetyl-L-serine + coenzyme A
- Rhea 24560: L-serine + acetyl-CoA = O-acetyl-L-serine + CoA
- SABIO-RK 986: L-Serine + Acetyl-CoA = Coenzyme A + O-Acetyl-L-serine
- ModelSEED rxn00423 (acetyl-CoA:L-serine O-acetyltransferase; L-serine acetyltransferase; R00586; SATase; serine O-acetyltransferase; serine O-acetyltransferase, irreversible; serine acetyltransferase; serine transacetylase; serineO-acetyltransferase): Acetyl-CoA + L-Serine = CoA + O-Acetyl-L-serine
- ModelSEED rxn27108 (serine acetyltransferase; L-serine acetyltransferase; SATase; SERINE-O-ACETTRAN-RXN.d; acetyl-CoA:L-serine O-acetyltransferase; serine O-acetyltransferase; serine O-acetyltransferase, irreversible; serine transacetylase; serineO-acetyltransferase): Acetyl-CoA + L-Serine = CoA + O-Acetyl-L-serine
- ModelSEED rxn27109 (serine acetyltransferase; L-serine acetyltransferase; SATase; SERINE-O-ACETTRAN-RXN.m; acetyl-CoA:L-serine O-acetyltransferase; serine O-acetyltransferase; serine O-acetyltransferase, irreversible; serine transacetylase; serineO-acetyltransferase): Acetyl-CoA + L-Serine = CoA + O-Acetyl-L-serine
- VMH SERATi: Acetyl-CoA + L-serine => Coenzyme A + O-Acetyl-L-serine
